Organism: Salmonella dublin (strain CT_02021853)

Sub-pathway: pyridoxal 5'-phosphate from pyridoxamine 5'-phosphate
Step 1 of 1: Pyridoxine/pyridoxamine 5'-phosphate oxidase, gene pdxH (SeD_A1895), UniProt B5FIF5, EC 1.4.3.5
  pyridoxamine 5'-phosphate + O2 + H2O = pyridoxal 5'-phosphate + H2O2 + NH4(+) [RHEA:15817]
  pyridoxine 5'-phosphate + O2 = pyridoxal 5'-phosphate + H2O2 [RHEA:15149]
  Cofactors: FMN
  Function: Catalyzes the oxidation of either pyridoxine 5'-phosphate (PNP) or pyridoxamine 5'-phosphate (PMP) into pyridoxal 5'-phosphate (PLP).
  Evidence for the pathway: by sequence model

Sub-pathway: pyridoxal 5'-phosphate from pyridoxine 5'-phosphate
Step 1 of 1: Pyridoxine/pyridoxamine 5'-phosphate oxidase, gene pdxH (SeD_A1895), UniProt B5FIF5, EC 1.4.3.5
  pyridoxamine 5'-phosphate + O2 + H2O = pyridoxal 5'-phosphate + H2O2 + NH4(+) [RHEA:15817]
  pyridoxine 5'-phosphate + O2 = pyridoxal 5'-phosphate + H2O2 [RHEA:15149]
  Cofactors: FMN
  Function: Catalyzes the oxidation of either pyridoxine 5'-phosphate (PNP) or pyridoxamine 5'-phosphate (PMP) into pyridoxal 5'-phosphate (PLP).
  Evidence for the pathway: by sequence model

Pathway: pyridoxal 5'-phosphate salvage (cofactor metabolism) in Salmonella dublin (strain CT_02021853).
